Caption: Overview of the NAD(P)+/NAD(P)H dependent reactions in central carbon metabolic modules (glycolysis, pentose phosphate pathway, TCA cycle, and Entner-Doudoroff pathway) and heterologous redox cofactor regeneration systems commonly used to fuel redox-intensive production processes. Green arrows and red arrows indicate reactions, which have been upregulated and downregulated/deleted, respectively, to promote/improve redox intensive production schemes. Enzyme names are accompanied by their abbreviations as cited in the text. Respective genes are: the PPP genes zwf (glucose 6-phosphate dehydrogenase, G6PDH) and gnd (6-phosphogluconate dehydrogenase, 6PGD) both encoding NADPH forming enzymes (; ; ); the glycolytic genes pgi (glucose-6-phosphate isomerase, GPI), pfkA/B (phosphofructokinase I/II, PFK), and gapA (G3P dehydrogenase, GAPDH); the TCA cycle genes maeA/B (malic enzyme, ME) and icd (Isocitrate dehydrogenase, IDH). The symbol (* ) denotes enzymes that can be exchanged with functionally equivalent isozymes but with different cofactor preference (i.e., NADP+-dependent variants of aldehyde dehydrogenase and GAPDH). The symbol (** ) denotes reactions that have been either activated or deactivated depending on the envisaged redox related metabolic engineering target, as in the case of isocitrate lyase and succinyl-coA synthetase. With activated glyoxylate shunt, more malate is formed which in turn can be converted to pyruvate by the ME involving NADPH formation. In order to promote α-KG dependent redox biotransformations, the glyoxylate shunt has been deactivated forcing metabolic flux through the introduced enzyme (e.g., proline or isoleucine dioxygenases). Succinyl-CoA synthetase activity significantly promotes NADPH allocation (via IDH) for NADPH-dependent syntheses (e.g., xylitol production). On the other hand, deletion or reduction of this activity promotes α-KG-dependent redox biotransformations.
Paper: Exploitation of Hetero- and Phototrophic Metabolic Modules for Redox-Intensive Whole-Cell Biocatalysis. Eleni Theodosiou, et al. Front Bioeng Biotechnol. 2022;10:855715. PMC9043136, F2
Pathway figure: Exploitation of Hetero- and Phototrophic Metabolic Modules for Redox-Intensive Whole-Cell Biocatalysis
